UTP/CTP de novo Synthesis in Helicobacter pylori 26695
Subsystem of iIT341, a genome-scale metabolic model of Helicobacter pylori 26695. It holds 9 reactions and 11 genes.

- (S)-Dihydroorotate + Menaquinone 6 <=> Menaquinol 6 + Orotate in the cytosol. DHORD3 (EC 1.3.3.1), encoded by HP1011. MetaNetX MNXR97419.
- Orotidine 5'-phosphate + Diphosphate <=> Orotate + 5-Phospho-alpha-D-ribose 1-diphosphate in the cytosol. Orotate phosphoribosyltransferase (EC 2.4.2.10), encoded by pyrE. Rhea 10381, 10383; KEGG R01870; MetaNetX MNXR102231.
- (S)-Dihydroorotate + H2O <=> N-Carbamoyl-L-aspartate + H+ in the cytosol. Dihydroorotase (EC 3.5.2.3), encoded by HP0581 and HP0266. Rhea 24296, 24298; KEGG R01993; MetaNetX MNXR97428.
- 2 ATP + L-Glutamine + H2O + Bicarbonate => 2 ADP + Carbamoyl phosphate + L-Glutamate + 2 H+ + Phosphate in the cytosol. Carbamoyl-phosphate synthase (glutamine-hydrolysing) (EC 6.3.5.5), encoded by HP1237 and carB. Rhea 18635, 18633; KEGG R00575; MetaNetX MNXR96485.
- L-Aspartate + Carbamoyl phosphate => N-Carbamoyl-L-aspartate + H+ + Phosphate in the cytosol. Aspartate carbamoyltransferase (EC 2.1.3.2), encoded by pyrB. Rhea 20015, 20014; KEGG R01397; MetaNetX MNXR96080.
- ATP + UDP <=> ADP + UTP in the cytosol. Nucleoside-diphosphate kinase (ATP:UDP) (EC 2.7.4.6), encoded by ndk. Rhea 25101, 25098; KEGG R00156; MetaNetX MNXR101935.
- ATP + Ammonium + UTP => ADP + CTP + 2 H+ + Phosphate in the cytosol. CTP synthase  NH3 (EC 6.3.4.2), encoded by pyrG. Rhea 16597, 16599; KEGG R00571; MetaNetX MNXR96944.
- H+ + Orotidine 5'-phosphate => CO2 + UMP in the cytosol. Orotidine-5'-phosphate decarboxylase (EC 4.1.1.23), encoded by HP0005. Rhea 11597, 11599; KEGG R00965; MetaNetX MNXR102190.
- ATP + UMP <=> ADP + UDP in the cytosol. UMP kinase (EC 2.7.4.4, 2.7.4.22, 2.7.4.14), encoded by pyrH. Rhea 24400, 24402; KEGG R00158; MetaNetX MNXR105118.